Regulon: PerR regulon
Organism: Streptococcus gordonii str. Challis substr. CH1
Source: RegPrecise 3
Regulator type: Transcription factor
Regulation mode: repressor
Size: 4 genes in 4 operons
Method: comparative genomics reconstruction; positions are relative to the first gene's start codon
Biological process: Iron homeostasis; Manganese homeostasis; Oxidative stress response
Effector: Iron ion, (Fe2+); Manganese ion, (Mn2+); Hydrogen peroxide
Regulator family: FUR
Regulator locus tag: SGO_0703
Regulog: PerR - Streptococcaceae

Regulated operons:
Operon mgrA
  Sites: TTAGAAGCATTATAA at -73 (score 5.3); TTAGAATGATTATAA at -37 (score 5.9)
  mgrA (SGO_0665): Non-specific DNA-binding protein / Iron-binding ferritin-like antioxidant protein / Ferroxidase (EC 1.16.3.1)
Operon pcl
  Site: TTATAATGATTATAA at -41 (score 5.9)
  pcl (SGO_1772): Predicted membrane protein
Operon perR
  Site: TTACAATCATTCTTA at -74 (score 5)
  perR (SGO_0703): Peroxide stress response transcriptional regulator PerR, Fur family
Operon trxB
  Site: TTAGAATAATTATTA at -38 (score 5.4)
  trxB (SGO_0581): Thioredoxin reductase (EC 1.8.1.9)
